ajmaline N-methyltransferase
EC 2.1.1.393
Class: Transferases > Transferring one-carbon groups > Methyltransferases
Systematic name: S-adenosyl-L-methionine:ajmaline N-methyltransferase
Also called: RsANMT

## Reaction
* S-adenosyl-L-methionine + ajmaline = S-adenosyl-L-homocysteine + 4-methylajmaline

## Reactions in KEGG
* S-Adenosyl-L-methionine + Ajmaline <=> S-Adenosyl-L-homocysteine + 4-Methylajmaline (R13356)

## Substrates
* S-adenosyl-L-methionine; ajmaline

## Products
* S-adenosyl-L-homocysteine; 4-methylajmaline

## Pathways
* Indole alkaloid biosynthesis (map00901)
* Metabolic pathways (map01100)
* Biosynthesis of secondary metabolites (map01110)

## Comment
* Isolated from the plant Rauvolfia serpentina (Indian snakeroot). The enzyme can also methylate norajmaline, with lower activity.

## Orthologs
* ajmaline N-methyltransferase (ANMT, K27844)

## History
* EC 2.1.1.393 created 2024

## References
* Cazares-Flores P et al. Rauvolfia serpentina N-methyltransferases involved in ajmaline and Nbeta -methylajmaline biosynthesis belong to a gene family derived from gamma-tocopherol C-methyltransferase. Plant J 87:335-42 (2016) PMID:27122470
